Increase, intracellular calcium leads to Increase, Mitochondrial dysfunction
Key event relationship 3140, AOP-Wiki
Upstream event: Increase, intracellular calcium
Downstream event: Increase, Mitochondrial dysfunction

Taxa (evidence): Homo sapiens (moderate), Rattus norvegicus (moderate)
Sex: Unspecific (moderate)

Part of:
- Activation of MEK-ERK1/2 leads to deficits in learning and cognition via ROS and apoptosis (AOP 500)

Description:
One of the better characterized apoptotic cascade pathways has mitochondrial dysfunction as its initiator. Mitochondrial dysfunction initiated by the opening of the mitochondrial transition pore leads to mitochondrial depolarization, release of cytochrome C, activation of a variety of caspases and cleavage of downstream death effector proteins, and ultimately results in apoptotic cell death. While a variety of stimuli can trigger opening of the mitochondrial transition pore and cause apoptosis, a sustained intracellular increase in Ca2+ is one of the better-known triggers (Mattson 2000).

Evidence collection:
This KER was identified as part of an Environmental Protection Agency effort to represent putative AOPs from peer-reviewed literature which were heretofore unrepresented in the AOP-Wiki. The KER is referenced in publications which were cited in the originating work for the putative AOP "Activation of MEK-ERK1/2 leads to deficits in learning and cognition via ROS and apoptosis", Katherine von Stackelberg & Elizabeth Guzy & Tian Chu & Birgit Claus Henn, 2015. Exposure to Mixtures of Metals and Neurodevelopmental Outcomes: A Multidisciplinary Review Using an Adverse Outcome Pathway Framework, Risk Analysis, John Wiley & Sons, vol. 35(6), pages 971-1016, June.
This evidence was assembled from a literature search relying on standard search engines such as PubMed, Web of Science, Google Scholar, Environmental Index, Scopus, Toxline, and Toxnet and the search strategy included terms related to metal mixtures, individual metals (e.g., arsenic, lead, manganese, and cadmium), neurodevelopmental health outcomes, and associated Medical Subject Headings (MeSH) terms.

Biological plausibility:
Intracellular calcium overload may be related to the mitochondrial dysfunction (Yuan et al., 2013). Mitochondria are vital organelles for cellular metabolism and bioenergetics, but they are also key regulators of cell death (Fantin and Leder 2006). Since mitochondria are the major site of ATP production and mitochondrial ΔΨ is the driving force of ATP synthesis, a breakdown in the mitochondrial ΔΨ could lead to a fall in the ATP levels (Chakraborti et al., 1999). The resulting reduction in cellular ATP levels can disrupt ionic homeostasis which can cause an increase in [Ca2+]i and subsequent cellular apoptosis/necrosis (Grammatopoulos et al., 2004). Notably, in many (if not all) paradigms of apoptosis, ΔΨm represents the point of no return in the cascade of events that ultimately leads to cell death (Kroemer et al., 2007).
The effector phase of apoptosis involves increased mitochondrial Ca2+ and oxyradical levels, the formation of permeability transition pores (PTP) in the mitochondrial membrane, and release of cytochrome c into the cytosol (Mattson 2000).
The increase of free radicals and Ca2+ levels associated to Cd exposure may induce mitochondrial disruption (Fern et al., 1996).
Intracellular calcium homeostasis is very important in maintaining the normal function of the cell, in that variations in the concentration of calcium in cells can determine cell survival or death. For example, a high [Ca2+]i can cause disruption of mitochondrial Ca2+ equilibrium, which results in reactive oxygen species (ROS) formation due to the stimulation of electron flux along the electron transport chain (ETC) (Chacon and Acosta 1991). Under oxidative stress, mitochondrial Ca2+ accumulation can switch from a physiologically beneficial process to a cell death signal (Ermak and Davies 2002).

Empirical evidence:
Yuan, Yan, et al. 2013 found that BAPTA-AM significantly blocked disruption of Δψm in cells exposed to Cd (5, 10 and 20 µM) for 12 h. Furthermore, cleavage of caspase-9, caspase-3 and PARP were significantly attenuated by BAPTA-AM, which was in agreement with thier observation that BAPTA-AM profoundly prevented Cd-induced apoptosis and cell death of cerebral cortical neurons. However, increased Bax and decreased Bcl-2 levels were not blocked by BAPTA-AM . These data suggest that calcium-mediated mitochondria-caspase b is involved in Cd-induced apoptosis. Moreover, thier results collectively suggested that Cd-induced apoptosis of cerebral cortical neurons occurs through a calcium-mitochondria signaling pathway (Yuan et al., 2013).
Yuan, Yan, et al. 2013 also noted that reduced expression of Bcl-2 increases the expression of Bax, which results in an overload of Ca2+ in the mitochondria and promotes the opening of permeability transition pores causing mitochondria to swell, with their outer membranes collapsing and exiting into the cytoplasm, which would consequently trigger apoptosis.

References:
Chacon E, Acosta D (1991) Mitochondrial regulation of superoxide by Ca2+: an alternate mechanism for the cardiotoxicity of doxorubicin. Toxicol Appl Pharmacol 107: 117–128.
Chakraborti T, Das S, Mondal M, Roychoudhury S, Chakraborti S (1999) Oxidant, mitochondria and calcium: an overview. Cell Signal 11: 77–85.
Ermak G, Davies KJ (2002) Calcium and oxidative stress: from cell signaling to cell death. Mol Immunol 38: 713–721.
Fantin VR, Leder P (2006) Mitochondriotoxic compounds for cancer therapy. Oncogene 25: 4787–4797.
Grammatopoulos TN, Johnson V, Moore SA, Andres R, Weyhenmeyer JA (2004) Angiotensin type 2 receptor neuroprotection against chemical hypoxia is dependent on the delayed rectifier K+ channel, Na+/Ca2+ exchanger and Na+/K+ ATPase in primary cortical cultures. Neurosci Res 50: 299–306.
Kroemer G, Galluzzi L, Brenner C (2007) Mitochondrial membrane permeabilization in cell death. Physiol Rev 87: 99–163.
Lidsky, Theodore I., and Jay S. Schneider. Lead neurotoxicity in children: basic mechanisms and clinical correlates. Brain 126.1 (2003): 5-19.
Mattson, M. Apoptosis in neurodegenerative disorders. Nat Rev Mol Cell Biol 1, 120–130 (2000). https://doi.org/10.1038/35040009.
R. Fern, J.A. Black, B.R. Ransom, S.G. Waxman Cd+-induced injury in CNS white matter J. Neurophysiol., 76 (1996), pp. 3264-3273
Yuan, Yan, et al. "Cadmium-induced apoptosis in primary rat cerebral cortical neurons culture is mediated by a calcium signaling pathway." PloS one 8.5 (2013): e64330.